(R)-pantothenate biosynthesis in Photorhabdus laumondii subsp. laumondii (strain DSM 15139 / CIP 105565 / TT01) (Photorhabdus luminescens subsp. laumondii)

Class: Cofactor biosynthesis

Sub-pathway: (R)-pantoate from 3-methyl-2-oxobutanoate
Step 1 of 2: 3-methyl-2-oxobutanoate hydroxymethyltransferase, gene panB (plu0872), UniProt Q7N869, EC 2.1.2.11
  (6R)-5,10-methylene-5,6,7,8-tetrahydrofolate + 3-methyl-2-oxobutanoate + H2O = 2-dehydropantoate + (6S)-5,6,7,8-tetrahydrofolate [RHEA:11824]
  Cofactors: Mg(2+)
  Location: Cytoplasm
  Function: Catalyzes the reversible reaction in which hydroxymethyl group from 5,10-methylenetetrahydrofolate is transferred onto alpha-ketoisovalerate to form ketopantoate.
  Evidence for the pathway: by sequence model

Sub-pathway: beta-alanine from L-aspartate
Step 1 of 1: Aspartate 1-decarboxylase, gene panD (plu0870), UniProt Q7N871, EC 4.1.1.11
  L-aspartate + H(+) = beta-alanine + CO2 [RHEA:19497]
  Cofactors: pyruvate
  Location: Cytoplasm
  Evidence for the pathway: by sequence model

Sub-pathway: (R)-pantothenate from (R)-pantoate and beta-alanine
Step 1 of 1: Pantothenate synthetase, gene panC (plu0871), UniProt Q7N870, EC 6.3.2.1
  (R)-pantoate + beta-alanine + ATP = (R)-pantothenate + AMP + diphosphate + H(+) [RHEA:10912]
  Location: Cytoplasm
  Function: Catalyzes the condensation of pantoate with beta-alanine in an ATP-dependent reaction via a pantoyl-adenylate intermediate.
  Evidence for the pathway: by sequence model
